Pathway figure: Signaling transduction by sterol sulfates in S
Paper: Autoinhibitory sterol sulfates mediate programmed cell death in a bloom-forming marine diatom. Carmela Gallo, et al. Nat Commun. 2017;8:1292. PMC5670183, F6

Caption: Signaling transduction by sterol sulfates in S. marinoi. The accumulation of sterol sulfates (StS) has a central role in regulating the diatom cell fate and the associated biochemical responses. Increase of their intracellular levels above a threshold of 0.5–0.6 pg per cell alters redox balance and induces rapid generation of NO. The ultimate effect is the launch of apoptotic events that lead to cell death. The effectors of this last process have not been identified yet but metacaspases are reported in S. marinoi and other diatoms. Synthesis of StS requires sulfonation of the sterol substrates, thus control of the pathway may concern de novo synthesis of sterols, mobilization of sterols from the membrane bilayer or up-regulation of SULT expression. Each of these processes can be triggered by environmental or physiological factors that, depending on the degree and type, determine the intracellular level of StS and, eventually, cell fate. A variety of environmental stressors or chemical molecules, including sterols, can activate SULT expression via specific nuclear receptors according to the literature on SULTs in other organisms
